Mertk (MGI:MGI:96965)
GO-CAM causal activity model. Organism: Mus musculus.

Annotated activities:
- Mertk acts causally upstream of or within vagina development (results in development of vagina) [genetic interaction: PMID 18393392]
- Mertk acts causally upstream of or within secretion by cell (occurs in platelet) [mutant phenotype: PMID 15650770]
- Mertk acts causally upstream of or within negative regulation of lymphocyte activation [genetic interaction: PMID 11452127]
- Mertk acts causally upstream of or within negative regulation of cytokine production [genetic interaction: PMID 23878224]
- Mertk acts causally upstream of or within retina development in camera-type eye (results in development of retina) [mutant phenotype: PMID 21052544]
- Mertk acts causally upstream of or within natural killer cell differentiation (results in acquisition of features of natural killer cell) [genetic interaction: PMID 16751775]
- Mertk acts causally upstream of or within spermatogenesis (occurs in seminiferous tubule) [genetic interaction: PMID 10227296]
- Mertk acts causally upstream of or within neutrophil clearance [genetic interaction: PMID 23878224]
- Mertk acts causally upstream of or within positive regulation of phosphatidylinositol 3-kinase/protein kinase B signal transduction (occurs in platelet) [genetic interaction: PMID 15650770]
- Mertk acts causally upstream of or within substrate adhesion-dependent cell spreading (occurs in platelet) [mutant phenotype: PMID 15650770]
- Mertk acts causally upstream of or within platelet activation [mutant phenotype: PMID 15650770]
- Mertk acts causally upstream of or within apoptotic cell clearance (occurs in pigmented retinal epithelium) [mutant phenotype: PMID 17442946]
- Mertk acts causally upstream of or within apoptotic cell clearance [genetic interaction: PMID 18159085]